Regulon: CsoR regulon
Organism: Bifidobacterium longum NCC2705
Source: RegPrecise 3
Regulator type: Transcription factor
Size: 2 genes in 2 operons
Method: comparative genomics reconstruction; positions are relative to the first gene's start codon
Biological process: Copper homeostasis
Effector: Copper ion, (Cu+)
Regulator family: CsoR
Regulator locus tag: BL0408
Regulog: CsoR - Bifidobacteriaceae

Regulated operons:
- csoR. Site: ATACCCCTAGAGGGTAT at -63 (score 6.2). Genes: csoR (BL0408): Copper resistance transcriptional regulator CsoR, CsoR family.
- copA. Site: ATACCCTCTAGGGGTAT at -65 (score 6.2). Genes: copA (BL0409): Copper-translocating P-type ATPase (EC 3.6.3.4).
